Cefotiam hexetil
KEGG compound C12861

Properties:
* Formula: C27H37N9O7S3
* Exact mass: 695.1978
* Mol weight: 695.84

Classification:
* Prodrugs [br08324.html]

Cross-references:
* CAS: 95761-91-4
* PubChem: 583250
